Organism: Nocardia farcinica (strain IFM 10152)

Sub-pathway: heme O from protoheme
Step 1 of 1: Protoheme IX farnesyltransferase, gene ctaB (NFA_35720), UniProt Q5YTS1, EC 2.5.1.141
  heme b + (2E,6E)-farnesyl diphosphate + H2O = Fe(II)-heme o + diphosphate [RHEA:28070]
  Location: Cell membrane; Multi-pass membrane protein
  Evidence for the pathway: by sequence model

Pathway: heme O biosynthesis (porphyrin-containing compound metabolism) in Nocardia farcinica (strain IFM 10152).
